ZNF426 (zinc finger protein 426)
Signalling relations curated in SPIKE. Organism: Homo sapiens.

Interacts with: MDFI (IP) [PMID 16189514, 16713569]; LPXN (IP) [PMID 16189514]; CALCOCO2 (Y2H) [PMID 16189514, 17145710]; EFEMP2 (IP) [PMID 16189514, 16713569]; CEP70 (Y2H) [PMID 16189514, 17145710]; CCDC85B (Y2H) [PMID 16189514]; NINL (Y2H) [PMID 16189514]; KRTAP4-12 (IP) [PMID 16189514, 16713569]